DUMP biosynthesis in Clostridium kluyveri (strain ATCC 8527 / DSM 555 / NBRC 12016 / NCIMB 10680 / K1)

Class: Pyrimidine metabolism

Sub-pathway: dUMP from dCTP (dUTP route)
Step 2 of 2: Deoxyuridine 5'-triphosphate nucleotidohydrolase, gene dut (CKL_1144), UniProt A5N7A5, EC 3.6.1.23
  dUTP + H2O = dUMP + diphosphate + H(+) [RHEA:10248]
  Cofactors: Mg(2+)
  Evidence for the pathway: by sequence model
